3-deoxy-D-manno-octulosonate biosynthesis in Cyanothece sp. (strain PCC 7425 / ATCC 29141)

Class: Carbohydrate biosynthesis

Sub-pathway: 3-deoxy-D-manno-octulosonate from D-ribulose 5-phosphate
Step 2 of 3: 2-dehydro-3-deoxyphosphooctonate aldolase, gene kdsA (Cyan7425_4199), UniProt B8HXG7, EC 2.5.1.55
  D-arabinose 5-phosphate + phosphoenolpyruvate + H2O = 3-deoxy-alpha-D-manno-2-octulosonate-8-phosphate + phosphate [RHEA:14053]
  Location: Cytoplasm
  Evidence for the pathway: by sequence model
